Pathway figure: Osteoblasts express components necessary for coordinating mineralization of ECM and phosphate handling by the kidney
Paper: Evidence for a bone-kidney axis regulating phosphate homeostasis. L. Darryl Quarles. J Clin Invest. 2003 Sep 1;112(5):642-646. PMC182218, F2
Candidate Homo sapiens genes, from OCR of the figure and alias matching: FGF23, PHEX, PTH, CTNNB1, MEPE
Candidate Mus musculus genes, from OCR of the figure and alias matching: Fgf23, Sfrp4, Phex, Pth, Lrp5, Lrp6, Ctnnb1, Mepe

Caption: Osteoblasts express components necessary for coordinating mineralization of ECM and phosphate handling by the kidney. FGF-23 secreted from osteoblasts under the control of PHEX and possibly Gsα-dependent pathways has systemic actions to regulate renal phosphate handling as well as potential autocrine effects to regulate osteoblast-mediated bone mineralization. The LRP-Wnt signaling pathway in osteoblasts regulates bone mass and, in conjunction with PHEX and FGF-23, may also participate in coordinating renal phosphate conservation to meet the needs of osteoblast-mediated mineralization.
